Candidate Homo sapiens genes, from OCR of the figure and alias matching: APC, NRCAM, CD2, OCLN, CDH2, CD28, JAM2, CNTN2, ITGAM, ITGB2, CD6, CTLA4, ICOS, ESAM, CD4, CD40, PTPRE, CD226, CD99, ITGA9, MPZ, MAG, TAL1, CDA, ITGA6, ITGB1, SELL, CD36, CD34, NFASC, SELP, PVR, SELE, TIGIT, PTPRM, CDH3, CDH4, PTPRC, CD22, CLDN2, SPN

Caption: CAM signalling pathway identified by KEGG analysis of the target genes of the DElncRNA. MHC-I, MHC-II, PECAM1 and CD34 were up-regulated and participated in the CAM signalling pathway.
Paper: Long non-coding RNA profiling in LPS-induced intestinal inflammation model: New insight into pathogenesis. Ling Guo, et al. Innate Immun. 2019 Nov;25(8):491-502. PMC6900666, Figure 6
Pathway figure: CAM signalling pathway identified by KEGG analysis of the target genes of the DElncRNA
